A lipid-related gene of Danio rerio (LIPID MAPS Proteome Database).

Catalytic Activity: Palmitoyl-CoA + [protein]-L-cysteine = [protein]-S-palmitoyl-L-cysteine + CoA.
Similarity: Belongs to the DHHC palmitoyltransferase family.
Similarity: Contains 1 DHHC-type zinc finger.
Similarity: Contains DHHC-type zinc finger.
GO function: protein-cysteine S-palmitoyltransferase activity (IEA); zinc ion binding (IEA)
GO component: integral component of membrane (IEA)
Domains: Zinc finger, DHHC-type, palmitoyltransferase

The entry described above is zgc:158420, zgc:158420 (Danio rerio).